Pathway: isopentenyl diphosphate biosynthesis via DXP pathway
Organism: Shewanella halifaxensis (strain HAW-EB4)

Class: Isoprenoid biosynthesis

Sub-pathway: isopentenyl diphosphate from 1-deoxy-D-xylulose 5-phosphate
Step 1 of 6: 1-deoxy-D-xylulose 5-phosphate reductoisomerase, gene dxr (Shal_2975), UniProt B0TP77, EC 1.1.1.267
  1-deoxy-D-xylulose 5-phosphate + NADPH + H(+) => 2-C-methyl-D-erythritol 4-phosphate + NADP(+) [RHEA:13717]
  Cofactors: Mg(2+), Mn(2+)
  Evidence for the pathway: by sequence model
Step 2 of 6: 2-C-methyl-D-erythritol 4-phosphate cytidylyltransferase, gene ispD (Shal_1224), UniProt B0TK06, EC 2.7.7.60
  2-C-methyl-D-erythritol 4-phosphate + CTP + H(+) = 4-CDP-2-C-methyl-D-erythritol + diphosphate [RHEA:13429]
  Function: Catalyzes the formation of 4-diphosphocytidyl-2-C-methyl-D-erythritol from CTP and 2-C-methyl-D-erythritol 4-phosphate (MEP).
  Evidence for the pathway: by sequence model
Step 3 of 6: 4-diphosphocytidyl-2-C-methyl-D-erythritol kinase, gene ispE (Shal_3214), UniProt B0TR30, EC 2.7.1.148
  4-CDP-2-C-methyl-D-erythritol + ATP = 4-CDP-2-C-methyl-D-erythritol 2-phosphate + ADP + H(+) [RHEA:18437]
  Evidence for the pathway: by sequence model
Step 4 of 6: 2-C-methyl-D-erythritol 2,4-cyclodiphosphate synthase, gene ispF (Shal_1225), UniProt B0TK07, EC 4.6.1.12
  4-CDP-2-C-methyl-D-erythritol 2-phosphate = 2-C-methyl-D-erythritol 2,4-cyclic diphosphate + CMP [RHEA:23864]
  Cofactors: a divalent metal cation
  Evidence for the pathway: by sequence model
Step 5 of 6: 4-hydroxy-3-methylbut-2-en-1-yl diphosphate synthase (flavodoxin), gene ispG (Shal_1367), UniProt B0TLI4, EC 1.17.7.3
  (2E)-4-hydroxy-3-methylbut-2-enyl diphosphate + oxidized [flavodoxin] + H2O + 2 H(+) = 2-C-methyl-D-erythritol 2,4-cyclic diphosphate + reduced [flavodoxin] [RHEA:43604]
  Cofactors: [4Fe-4S] cluster
  Evidence for the pathway: by sequence model
Step 6 of 6: 4-hydroxy-3-methylbut-2-enyl diphosphate reductase, gene ispH (Shal_1134), UniProt B0TJB2, EC 1.17.7.4
  isopentenyl diphosphate + 2 oxidized [2Fe-2S]-[ferredoxin] + H2O = (2E)-4-hydroxy-3-methylbut-2-enyl diphosphate + 2 reduced [2Fe-2S]-[ferredoxin] + 2 H(+) [RHEA:24488]
  dimethylallyl diphosphate + 2 oxidized [2Fe-2S]-[ferredoxin] + H2O = (2E)-4-hydroxy-3-methylbut-2-enyl diphosphate + 2 reduced [2Fe-2S]-[ferredoxin] + 2 H(+) [RHEA:24825]
  Cofactors: [4Fe-4S] cluster
  Function: Catalyzes the conversion of 1-hydroxy-2-methyl-2-(E)-butenyl 4-diphosphate (HMBPP) into a mixture of isopentenyl diphosphate (IPP) and dimethylallyl diphosphate (DMAPP). Acts in the terminal step of the DOXP/MEP pathway for isoprenoid precursor biosynthesis.
  Evidence for the pathway: by sequence model
